Curated chemical-gene interactions, Comparative Toxicogenomics Database
Organism: Homo sapiens

The compound results in decreased activity of protein:
- ABCB1 (PMID 30790579)

Interactions in context:
- the compound inhibits the reaction [ABCB1 protein results in increased transport of Digoxin] (PMID 30790579)

Effects on cell and tissue processes:
- the compound results in decreased calcium-dependent phospholipase A2 activity, in Synovial Fluid (PMID 3218613)
- [the compound results in increased susceptibility to Paclitaxel] which results in decreased cellular metabolic process, in Breast, Cell Line, Tumor (PMID 30790579)

Compound: sciadopitysin (MeSH C086243)
